Left side:
- N-(8'-oxogeranyl)-L-glutamate [N-(8'-oxogeranyl)-L-glutamate(1−)]: CHEBI:176972; formula C15H22NO5, charge -1; SMILES C/C(C=O)=C\CC/C(C)=C/C[NH2+][C@@H](CCC(=O)[O-])C(=O)[O-]
- reduced [NADPH--hemoprotein reductase]: GENERIC:11964; reactive part FMNH2 (CHEBI:57618)
- O2 [dioxygen]: CHEBI:15379; formula O2, charge 0; SMILES O=O
Right side:
- N-(7'-carboxy-7'-demethylgeranyl)-L-glutamate [N-(7'-carboxy-7'-demethylgeranyl)-L-glutamate(2−)]: CHEBI:172366; formula C15H21NO6, charge -2; SMILES C/C(=C\C[NH2+][C@@H](CCC(=O)[O-])C(=O)[O-])CC/C=C(\C)C(=O)[O-]
- oxidized [NADPH--hemoprotein reductase]: GENERIC:11965; reactive part FMN (CHEBI:58210)
- H2O [water]: CHEBI:15377; formula H2O, charge 0; SMILES O
- 2 x H(+) [hydron]: CHEBI:15378; formula H, charge 1; SMILES [H+]
Reaction SMILES (left to right): C/C(C=O)=C\CC/C(C)=C/C[NH2+][C@@H](CCC(=O)[O-])C(=O)[O-].CC1=C(C)C=C2C(=C1)NC1=C(NC(=O)NC1=O)N2C[C@H](O)[C@H](O)[C@H](O)COP(=O)([O-])[O-].O=O>>C/C(=C\C[NH2+][C@@H](CCC(=O)[O-])C(=O)[O-])CC/C=C(\C)C(=O)[O-].CC1=C(C)C=C2C(=C1)/N=C1/C(=O)[N-]C(=O)N=C1N2C[C@H](O)[C@H](O)[C@H](O)COP(=O)([O-])[O-].[H]O[H].[H+].[H+]
Status: approved, chemically balanced.

Enzymes curated in Swiss-Prot (1 proteins, 1 organisms):
- Pseudo-nitzschia multiseries (Marine planktonic diatom) (Nitzschia pungens f. multiseries): dabD, N-geranyl-L-glutamate oxidase (A0A386KZI3; physiological direction left-to-right; experimental; PMID:30262498)

Literature: PMID:30262498

These participants make up RHEA:68168: N-(8'-oxogeranyl)-L-glutamate + reduced [NADPH--hemoprotein reductase] + O2 = N-(7'-carboxy-7'-demethylgeranyl)-L-glutamate + oxidized [NADPH--hemoprotein reductase] + H2O + 2 H(+)
Cross-references: MetaCyc RXN-20904
